Possible Homo sapiens genes, matched automatically to the figure's text: LGMN, GLA, GAA, IDUA, NAGA, NAGLU, GUSB, GALC, HEXA, GALNS, GNS, IDS, SGSH, ACP2, LIPA, AGA, GM2A, ABCA2, ABCB9, CLN3, LITAF, HGSNAT, ACP5

Caption: Metabolic pathway diagram of lysosome and autophagy pathways of DEGs after knockdown of HlDnmt1 and HlDnmt in Haemaphysalis longicornis. The KEGG nodes marked with red borders contain upregulated genes, the KEGG nodes marked with green borders contain downregulated genes. A: D1C vs. CG B: DC vs. CG
Paper: The functions of DNA methyltransferases during the feeding and development of Haemaphysalis longicornis are potentially associated with lysosome pathways. Zhijun Yu, et al. BMC Genomics. 2024;25(NA). PMC11577950, F7
Pathway figure: Metabolic pathway diagram of lysosome and autophagy pathways of DEGs after knockdown of HlDnmt1 and HlDnmt in Haemaphysalis longicornis
